HADH: innate immunity interactions
Curated in InnateDB. Organism: Homo sapiens.

APP physically associates with HADH (physical association). protein array, PMID 21832049